Reaction: NAD+ + H2O + Hypotaurine <-> NADH + H+ + Taurine (SABIO-RK)
Pathways: Metabolic pathways; Taurine and hypotaurine metabolism
KEGG Reaction: R01681